VTA1 (Vps20-associated 1 homolog (S. cerevisiae))
Signalling relations curated in SPIKE. Organism: Homo sapiens.

Interacts with: ZNRD2 (IP) [PMID 16189514]; DPPA2 (IP) [PMID 16189514]; NECAB2 (IP) [PMID 16189514, 16713569]; KLHL12 (IP) [PMID 16189514, 16713569]; KCTD13 (IP) [PMID 16189514]; ZBTB16 (IP) [PMID 16189514]; MAGEA11 (IP) [PMID 16189514]; CBS (IP) [PMID 16189514]; NBR1 (IP) [PMID 16189514, 16713569]; RPIA (Y2H) [PMID 16189514, 17145710]; TRAF6 (Y2H) [PMID 17145710, 17353931]; RABAC1 (Y2H) [PMID 16189514, 17145710]; MBIP (IP) [PMID 16189514]; CDK4 (IP) [PMID 16189514]